Left side:
- L-2-aminoadipate [L-2-aminoadipate(1−)]: CHEBI:58672; formula C6H10NO4, charge -1; SMILES [NH3+][C@@H](CCCC(=O)[O-])C(=O)[O-]
- glyoxylate: CHEBI:36655; formula C2HO3, charge -1; SMILES O=CC(=O)[O-]
Right side:
- 2-oxoadipate [2-oxoadipate(2−)]: CHEBI:57499; formula C6H6O5, charge -2; SMILES O=C([O-])CCCC(=O)C(=O)[O-]
- glycine [glycine zwitterion]: CHEBI:57305; formula C2H5NO2, charge 0; SMILES [NH3+]CC(=O)[O-]
Reaction SMILES (left to right): [NH3+][C@@H](CCCC(=O)[O-])C(=O)[O-].[H]C(=O)C(=O)[O-]>>O=C([O-])CCCC(=O)C(=O)[O-].[NH3+]CC(=O)[O-]
Status: approved, chemically balanced.

Enzymes curated in Swiss-Prot (4 proteins, 4 organisms):
- Homo sapiens (Human): AADAT, Kynurenine/alpha-aminoadipate aminotransferase, mitochondrial (Q8N5Z0; physiological direction left-to-right; experimental; PMID:18620547)
- Bos taurus (Bovine): AADAT, Kynurenine/alpha-aminoadipate aminotransferase, mitochondrial (Q5E9N4; physiological direction left-to-right; by similarity)
- Mus musculus (Mouse): Aadat, Kynurenine/alpha-aminoadipate aminotransferase, mitochondrial (Q9WVM8; physiological direction left-to-right; by similarity)
- Rattus norvegicus (Rat): Aadat, Kynurenine/alpha-aminoadipate aminotransferase, mitochondrial (Q64602; physiological direction left-to-right; by similarity)

Literature: PMID:18620547

These participants make up RHEA:69112: L-2-aminoadipate + glyoxylate = 2-oxoadipate + glycine
